Pathway figure: Therapeutic Effects of Active Components from Food-Medicine Plants on Liver Fibrosis
Paper: The Therapeutic Effects of Active Components from Food-Medicine Plants on Liver Fibrosis. Caiyun Sun, et al. J Inflamm Res. 2026;19(NA). PMC12998673, F1
Candidate Homo sapiens genes, from OCR of the figure and alias matching: SMAD3, SMAD2, SMAD7, SMURF2, SMAD4

Caption: TGF-β1 signaling pathway and target of food-medicine plant active components
